TIMM17-TIMM23 complex

Organism: Homo sapiens

Subunits
Mitochondrial import inner membrane translocase subunit Tim17-A (TIMM17A, UniProt Q99595). Essential component of the TIM23 complex, a complex that mediates the translocation of transit peptide-containing proteins across the mitochondrial inner membrane.
Mitochondrial import inner membrane translocase subunit Tim23 (TIMM23, UniProt O14925). Essential component of the TIM23 complex, a complex that mediates the translocation of transit peptide-containing proteins across the mitochondrial inner membrane.